HTR1A-EDG3 complex

Organism: Homo sapiens

Subunits
Sphingosine 1-phosphate receptor 3 (S1PR3, UniProt Q99500). Receptor for the lysosphingolipid sphingosine 1- phosphate (S1P). S1P is a bioactive lysophospholipid that elicits diverse physiological effect on most types of cells and tissues. When expressed in rat HTC4 hepatoma cells, is capable of mediating S1P-induced cell proliferation and suppression of apoptosis
5-hydroxytryptamine receptor 1A (HTR1A, UniProt P08908). This is one of the several different receptors for 5- hydroxytryptamine (serotonin), a biogenic hormone that functions as a neurotransmitter, a hormone, and a mitogen. The activity of this receptor is mediated by G proteins that inhibit adenylate cyclase activity